EC 1.14.13.227: propane 2-monooxygenase

Reaction catalysed:
- propane + NADH + O2 + H(+) = propan-2-ol + NAD(+) + H2O
Comments:
- The enzyme, characterized from several bacterial strains, is a multicomponent dinuclear iron monooxygenase that includes a hydroxylase, an NADH-dependent reductase, and a coupling protein.
- The enzyme has several additional activities, including acetone monooxygenase (acetol-forming) and phenol 4-monooxygenase.
Class: Oxidoreductases (EC 1.-.-.-) > Acting on paired donors, with incorporation or reduction of molecular oxygen. The oxygen incorporated need not be derived from O2 (EC 1.14.-.-) > With NADH or NADPH as one donor, and incorporation of one atom of oxygen (EC 1.14.13.-)
Rhea reactions: propane + NADH + O2 + H(+) = propan-2-ol + NAD(+) + H2O (RHEA:49992)
Cofactors recorded on its proteins: Fe(2+) (4)

Swiss-Prot proteins (8 in 4 organisms):
- Gordonia sp. (strain TY-5): prmA (Q768T5), prmC (Q768T3)
- Mycolicibacterium goodii (Mycobacterium goodii): mimA (E9RFS9), mimC (E9RFT1)
- Mycolicibacterium smegmatis (strain ATCC 700084 / mc(2)155) (Mycobacterium smegmatis): mimA (A0QTU8), mimC (I7FA35)
- Rhodococcus jostii (strain RHA1): prmA (Q0SJK9), prmC (Q0SJK7)
